Organism: Homo sapiens

Regulation collected from pathway and interaction resources:
PDK1 ([Pyruvate dehydrogenase (acetyl-transferring)] kinase isozyme 1, mitochondrial) activates [this gene product] [RLIMS-P, Wang, phosphoELM; PMID 16336268]
PDPK1 (3-phosphoinositide-dependent protein kinase 1) activates [this gene product] [SIGNOR; PMID 16336268]
[this gene product] ([this gene product]) activates [this gene product] [Kinexus, SIGNOR, phosphoELM; PMID 16336268]
AR (Androgen receptor) regulates transcription of [this gene product] [HTRIdb; PMID 20610535]
Phosphorylation at Ser166 by [this gene product] [KEA, SIGNOR; PMID 16336268]
Phosphorylation at Thr168 by [this gene product] [KEA; PMID 16336268]; PDPK1 [SIGNOR; PMID 16336268]; PDK1 [KEA, RLIMS-P; PMID 16336268]
Binding partners, no direction known: DDIT4L [HuRI, IntAct; PMID 32296183]; EFHC2 [HuRI, IntAct; PMID 25416956, 32296183]; IKZF3 [HuRI, IntAct; PMID 25416956, 32296183]; LNX1 [HuRI, IntAct; PMID 25416956, 29892012, 32296183]; RBCK1 [HuRI, IntAct; PMID 25416956, 32296183]; VPS52 [HuRI, IntAct; PMID 25416956, 32296183]

Intercellular roles and location: intracellular, receptor, transmembrane

Target: TSSK3
Identifier: Q96PN8
Protein name: Testis-specific serine/threonine-protein kinase 3